MNXR185536: mitogen-activated protein kinase

Reaction: H(+) (MNXM1) + ADP (MNXM40333) + Protein-L-Ser-or-L-Thr-P-L-Pro (MNXM744274) = ATP (MNXM3) + Protein-L-Ser-or-L-Thr-L-Pro (MNXM744371)
Mass and charge balanced.
Compounds:
- H(+) (MNXM1; mnx:PROTON), H, charge 1, SMILES [H+]
- ADP (MNXM40333; chebi:456216), C10H12N5O10P2, charge -3, SMILES NC1=NC=NC2=C1N=CN2[C@@H]1O[C@H](COP(=O)([O-])OP(=O)([O-])[O-])[C@@H](O)[C@H]1O
- Protein-L-Ser-or-L-Thr-P-L-Pro (MNXM744274; seedM:cpd36652), C8H11N2O6P*3, charge -1, SMILES [*][NH2+][C@H](C(=O)N1CCC[C@H]1C([*])=O)C([*])OP(=O)([O-])[O-]
- ATP (MNXM3; chebi:30616), C10H12N5O13P3, charge -4, SMILES NC1=NC=NC2=C1N=CN2[C@@H]1O[C@H](COP(=O)([O-])OP(=O)([O-])OP(=O)([O-])[O-])[C@@H](O)[C@H]1O
- Protein-L-Ser-or-L-Thr-L-Pro (MNXM744371; seedM:cpd37159), C8H12N2O3*3, charge 1, SMILES [*][NH2+][C@H](C(=O)N1CCC[C@H]1C([*])=O)C([*])O
EC numbers: 2.7.11.24 (mitogen-activated protein kinase)

The same reaction in each source database:
- ModelSEED rxn44102: ATP + Protein-L-Ser-or-L-Thr-L-Pro = ADP + H+ + Protein-L-Ser-or-L-Thr-P-L-Pro
